Regulon: Lysine regulon
Species: Haemophilus influenzae Rd KW20
Database: RegPrecise 3
Biological process: Lysine biosynthesis
Effector: Lysine
Regulator family: RF00168
Regulog: Lysine - Pasteurellales
Regulator type: RNA regulatory element
Size: 1 genes in 1 operons
Method: comparative genomics reconstruction; positions are relative to the first gene's start codon

Regulated operons:
- lysW. Element: CTACAAAAGTAGAGG... at -196 (score 127.7). Genes: lysW (HI1586): Predicted lysine transporter, NhaC family.
